Wnt/Beta-catenin signaling pathway related microRNAs in esophageal cancer
Roles of Wnt/β-catenin signaling pathway related microRNAs in esophageal cancer. Chao-Yang Chu, et al. World J Clin Cases. 2022 Mar 26;10(9):2678-2686. PMC8968815, F1

MicroRNAs associated with Wnt pathway in esophageal carcinoma. miRNAs: MicroRNAs; Dvl: Disheveled; DKK2: Dickkopf-related protein 2; ZNRF3: Zinc and ring finger 3; CDK2: Cyclin-dependent kinase 2; GSK3β: Glycogen synthase kinase-3β; SFRP: Secreted frizzled-related protein; DACT3: Dishevelled-associated antagonist of β-catenin 3.

Automatic matches of the figure's words to Homo sapiens gene names (unchecked): SFRP4, CDK2, ZNRF3, CTNNB1, DKK3, DACT3, GSK3B, MIR4261, DKK2, STAT3
